Organism: Homo sapiens
Type: enzyme
General function: Involved in catalytic activity
Domains: PGAM (PF00300)

Associated metabolites:
2-Phosphoglyceric acid

Gene Ontology:
Function: catalytic activity; isomerase activity; intramolecular transferase activity; intramolecular transferase activity, phosphotransferases
Process: metabolic process; small molecule metabolic process; alcohol metabolic process; monosaccharide metabolic process; hexose metabolic process; glucose metabolic process; glucose catabolic process; glycolysis

References:
PMID 8125298, PMID 9373149

Protein: Phosphoglycerate mutase (UniProt Q53G35, HMDBP09158)